Organism: Chloroflexus aurantiacus (strain ATCC 29364 / DSM 637 / Y-400-fl)

Member: Light-independent protochlorophyllide reductase subunit B, gene bchB (Chy400_2760), UniProt B9LKM4, EC 1.3.7.7
  chlorophyllide a + oxidized 2[4Fe-4S]-[ferredoxin] + 2 ADP + 2 phosphate = protochlorophyllide a + reduced 2[4Fe-4S]-[ferredoxin] + 2 ATP + 2 H2O [RHEA:28202]
  Cofactors: [4Fe-4S] cluster
  Function: Component of the dark-operative protochlorophyllide reductase (DPOR) that uses Mg-ATP and reduced ferredoxin to reduce ring D of protochlorophyllide (Pchlide) to form chlorophyllide a (Chlide). This reaction is light-independent. The NB-protein (BchN-BchB) is the catalytic component of the complex.
  Evidence for the pathway: by sequence model
Member: Light-independent protochlorophyllide reductase iron-sulfur ATP-binding protein, gene bchL (Chy400_2758), UniProt B9LKM2, EC 1.3.7.7
  chlorophyllide a + oxidized 2[4Fe-4S]-[ferredoxin] + 2 ADP + 2 phosphate = protochlorophyllide a + reduced 2[4Fe-4S]-[ferredoxin] + 2 ATP + 2 H2O [RHEA:28202]
  Cofactors: [4Fe-4S] cluster
  Function: Component of the dark-operative protochlorophyllide reductase (DPOR) that uses Mg-ATP and reduced ferredoxin to reduce ring D of protochlorophyllide (Pchlide) to form chlorophyllide a (Chlide). This reaction is light-independent. The L component serves as a unique electron donor to the NB-component of the complex, and binds Mg-ATP.
  Evidence for the pathway: by sequence model

Pathway: bacteriochlorophyll biosynthesis (light-independent) (porphyrin-containing compound metabolism) in Chloroflexus aurantiacus (strain ATCC 29364 / DSM 637 / Y-400-fl).
